Pathway figure: A central role for PBP2 in the activation of peptidoglycan polymerization by the bacterial cell elongation machinery
Paper: A central role for PBP2 in the activation of peptidoglycan polymerization by the bacterial cell elongation machinery. Patricia D. A. Rohs, et al. PLoS Genet. 2018 Oct;14(10):e1007726. PMC6207328, F7

Caption: In the absence of other factors, PBP2 and RodA are enzymatically inactive (left). In response to signals yet to be determined, MreC associates with PBP2, induced a conformational change, which in turn activates RodA (center). We propose that this activated complex has a higher affinity for MreB to promote MreB filament formation (right) to orient the PG produced by the activated synthase. For simplicity, MreD and RodZ are not shown but are also required for proper Rod system function, possibly by modulating the MreC-PBP2 interaction.
